Maduropeptin biosynthetic gene cluster (DoBISCUIT) (part 2 of 3)

Organism: Actinomadura madurae; strain ATCC 39144

- mdpB3 (Madu_00190, AY271660 33501-32644, -): putative acyltransferase. 3,6-dimethylsalicylic acid; 3.4 other modification
  PMID 17918933: Characterization of the maduropeptin biosynthetic gene cluster from Actinomadura madurae ATCC 39144 supporting a unifying paradigm for enediyne biosynthesis. (J Am Chem Soc. , 2007) Curator's comment: Maduropeptin生合成遺伝子クラスターの報告 mdpB3: Putative Hydrolase MdpB,MdpB1,MdpB2 が3,6-dimethylsalicylyl-CoA biosynthesisに関与するとしている。MdpB3がenedyine coreへの3,6-dimethylsalicylic acid moietyの付着に関与するとしている。 カップリングのタイミングは不明のまま。 機能解析はされていない。 Related Reference ACC Q8GHB5 PmId Curator's comment: Streptomyces roseochromogenes subsp. oscitans_cloN7 Putative hydrolase Clorobiocin生合成遺伝子 cloN1、cloN7の機能解析 putative acyl carrier proteinとされるcloN1、putative acyl transferaseとされるcloN7欠損株は、pyrrole-2-carboxyl moietyを欠いたclorobiocin derivativeを蓄積し、free pyrrole-2-carboxylic acidも生産した。代謝産物をNMR,MSにて解析し、CloN1とCloN7は以前解析したCloN2と共にclorobiocinのdeoxysugarへのpyrrole-2-carboxyl moietyのtrasferに関与するとしている。 ACC Q9F8U0 PmId Curator's comment: Streptomyces rishiriensis_couN7 Putative hydrolase coumermycin A(1) 生合成遺伝子 CouN7を大腸菌にて発現・精製。 CluN7はdescarbamoylnovobiocinのnoviose sugarへCouN1からpyrrole acyl moietiesを動かすacyltransferaseであることを確認している。
- mdpA6 (Madu_00200, AY271660 34898-33498, -): putative glycosyltransferase. madurose; 2.3 modification addition of sugar moiety
  PMID 17918933: Characterization of the maduropeptin biosynthetic gene cluster from Actinomadura madurae ATCC 39144 supporting a unifying paradigm for enediyne biosynthesis. (J Am Chem Soc. , 2007) Curator's comment: maduropeptinの生合成クラスタ-論文 mdpA6: Glycosyltransferase mdpA6, mdpB3, mdpC5は、4つのbuilding blocksをmaduropeptin chromophoreへと最終的に共有結合させるのに関与するとしている。aminosugar maduroseはglycosyltransferase MdpA6を介して付着される。 機能解析はしていない。 Related Reference ACC Q9RPA2 NITE Urd_00030 PmId PMID 10662691: Function of glycosyltransferase genes involved in urdamycin A biosynthesis. (Chem Biol. , 2000) PMID 11094336: The NDP-sugar co-substrate concentration and the enzyme expression level influence the substrate specificity of glycosyltransferases: cloning and characterization of deoxysugar biosynthetic genes of the urdamycin biosynthetic gene cluster. (Chem Biol. , 2000) Curator's comment: Streptomyces fradiae_urdGT1a Glycosyl transferase UniProtで登録されている[PMID:10658661]にurdGT1aについての記載はない。 -- [PMID:10662691] [PMID:11094336] urdamycin clusterに含まれるglycosyltransferase候補genes=urdGT1a, urdGT1b, urdGT1cについて、mutant作成、相補実験における蓄積産物解析を行い、各機能割り当てが確定されている。 UrdGT1aは、urdamycin A生合成においてC-12bのhydroxy基にL-rhodinoseを付着するO-glycosyltransferaseである。 C-9にあるtrisaccharideでもL-rhodinoseを付着するglycosyltransferase(UrdGT1c)が作用するが、UrdGT1aはこれを代替しない。 ACC Q9L555 NITE Acla_00030 PmId PMID 15078101: AknK is an L-2-deoxyfucosyltransferase in the biosynthesis of the anthracycline aclacinomycin A. (Biochemistry. , 2004) PMID 17685523: Characte
- mdpR4 (Madu_00210, AY271660 35059-35796, +): hypothetical protein. 5.4 hypothetical protein
  PMID 17918933: Characterization of the maduropeptin biosynthetic gene cluster from Actinomadura madurae ATCC 39144 supporting a unifying paradigm for enediyne biosynthesis. (J Am Chem Soc. , 2007) Curator's comment: Maduropeptin生合成遺伝子クラスターの報告 mdpR4: DNA alkylation repair 配列解析から、mdpR1-mdpR4はtransport, regulation, and resistanceに関連すると推定している。 MdpR4は、DNA alkylation repairに関与するuncharacterized proteinと相同性を示す。機能解析はされていない。
- mdpU1 (Madu_00220, AY271660 37087-35858, -): putative cytochrome P450. 3.3 modification reduction
  PMID 17918933: Characterization of the maduropeptin biosynthetic gene cluster from Actinomadura madurae ATCC 39144 supporting a unifying paradigm for enediyne biosynthesis. (J Am Chem Soc. , 2007) Curator's comment: Maduropeptin生合成遺伝子クラスターの報告 mdpU1: P-450 oxidoreductase operonを形成すると推測されるP-450 oxidoreductases(MdpU1,MdpU3)とunknown protein MdpU2は、Maduropeptin生合成に関連する特異的機能がアサインできなかった。しかしながら、これらのORFsはenediyne coreをさらに加工するaziridine formationに関与するかもしれない。 Related Reference ACC B3XWK3 PmId PMID 18640605: Increase in pladienolide D production rate using a Streptomyces strain overexpressing a cytochrome P450 gene. (J Biosci Bioeng. , 2008) Curator's comment: Streptomyces sp. A-1544_psmA Cytochrome P450 monooxygenase  Pladienolide Bの16-hydroxylated derivativeであるpladienolide D産生を促進するための株Streptomyces bungoensis A-1544から分離したpladienolide B 16-hydroxylase PsmA。 PsmAの過剰発現で15倍のpladienolide Dを得た。 ferredoxin_psmBが一緒でないと変換率はぐっと低くなる。
- mdpU2 (Madu_00230, AY271660 38229-37084, -): hypothetical protein. 5.4 hypothetical protein
  PMID 17918933: Characterization of the maduropeptin biosynthetic gene cluster from Actinomadura madurae ATCC 39144 supporting a unifying paradigm for enediyne biosynthesis. (J Am Chem Soc. , 2007) Curator's comment: Maduropeptin生合成遺伝子クラスターの報告 mdpU2: Hypothetical protein operonを形成すると推測されるP-450 oxidoreductases(MdpU1,MdpU3)とunknown protein MdpU2は、Maduropeptin生合成に関連する特異的機能がアサインできなかった。しかしながら、これらのORFsはenediyne coreをさらに加工するaziridine formationに関与するかもしれない。
- mdpU3 (Madu_00240, AY271660 39478-38243, -): putative cytochrome P450. 3.3 modification reduction
  PMID 17918933: Characterization of the maduropeptin biosynthetic gene cluster from Actinomadura madurae ATCC 39144 supporting a unifying paradigm for enediyne biosynthesis. (J Am Chem Soc. , 2007) Curator's comment: Maduropeptin生合成遺伝子クラスターの報告 mdpU3: P-450 oxidoreductase operonを形成すると推測されるP-450 oxidoreductases(MdpU1,MdpU3)とunknown protein MdpU2は、Maduropeptin生合成に関連する特異的機能がアサインできなかった。しかしながら、これらのORFsはenediyne coreをさらに加工するaziridine formationに関与するかもしれない。 Related Reference ACC B3XWK3 PmId PMID 18640605: Increase in pladienolide D production rate using a Streptomyces strain overexpressing a cytochrome P450 gene. (J Biosci Bioeng. , 2008) Curator's comment: Streptomyces sp. A-1544_psmA Cytochrome P450 monooxygenase  Pladienolide Bの16-hydroxylated derivativeであるpladienolide D産生を促進するための株Streptomyces bungoensis A-1544から分離したpladienolide B 16-hydroxylase PsmA。 PsmAの過剰発現で15倍のpladienolide Dを得た。 ferredoxin_psmBが一緒でないと変換率はぐっと低くなる。
- mdpC7 (Madu_00250, AY271660 40897-39512, -): putative aminotransferase. (S)-3-(2-chloro-3-hydroxy-4-methoxyphenyl)-3-hydroxypropionic acid; 3.4 other modification; EC 2.6.1.-
  PMID 17918933: Characterization of the maduropeptin biosynthetic gene cluster from Actinomadura madurae ATCC 39144 supporting a unifying paradigm for enediyne biosynthesis. (J Am Chem Soc. , 2007) Curator's comment: Maduropeptin生合成遺伝子クラスターの報告 mdpC7: Aminotransferase Eight genes (mdpC to mdpC8 excluding mdpC5)は、L-alpha-tyrosineからの(S)-3-(2-chloro-3-hydroxy-4-methoxyphenyl)-3-hydroxypropionic acid moietyの生合成に関与するとしている。 (S)-beta-tyrosyl-S-MdpC2中間体として(S)-beta-Tyrがactivation and tetheringされた後、PLP-dependent transaminase MdpC7によりbeta-amino基の切除が行われると予測している。MdpC7は、cofactor代謝に関与するaminotransferase BioA familyに相同性を示す。 機能解析はされていない。 Related Reference ACC B7V2L0 PmId Curator's comment: Pseudomonas aeruginosa_spuC Putrescine aminotransferase polyamine uptake and utilizationに関与するとしてspuABCDEFGHI (spu for spermidine and putrescine utilization)を取得。酵素学的解析により、spuCはamino基レセプターとしてpyruvateを使うputrescine aminotransferaseであった。 Family/Domain FD IPR005814 Curator's comment: [IPR005814] Aminotransferase class-III (Family)
- mdpA (Madu_00260, AY271660 41116-41619, +): maduropeptin apoprotein. 3.4 other modification
  PMID 17918933: Characterization of the maduropeptin biosynthetic gene cluster from Actinomadura madurae ATCC 39144 supporting a unifying paradigm for enediyne biosynthesis. (J Am Chem Soc. , 2007) Curator's comment: Maduropeptin生合成遺伝子クラスターの報告 mdpA: Apo-Protein maduropeptin cluster内に既知apo-proteinと相同性を示す配列はなかった。 maduropeptin chromoprotein complexを単離、精製したapo-proteinのN末配列を解析し、mdpAがApo-Proteinであることを確かめた。 既知DBに相同性を示さない新しいenediyne binding proteinであった。
- mdpR3 (Madu_00270, AY271660 43750-42173, -): putative drug resistance transporter. 4.3 transport
  PMID 17918933: Characterization of the maduropeptin biosynthetic gene cluster from Actinomadura madurae ATCC 39144 supporting a unifying paradigm for enediyne biosynthesis. (J Am Chem Soc. , 2007) Curator's comment: Maduropeptin生合成遺伝子クラスターの報告 mdpR3: Transmembrane efflux protein 配列解析から、mdpR1-mdpR4はtransport, regulation, and resistanceに関連すると推定している。 MdpR1, MdpR2, MdpR3は、C-1027, Neocarzinostatin clusterにhomolog geneあり。 mdpR3はPur8とホモロガスな関係を示すtransmembrane protein。 機能解析はされていない。 Related Reference ACC Q939A4 PmId PMID 12937892: Repressed multidrug resistance genes in Streptomyces lividans. (Arch Microbiol. , 2003) Curator's comment: Streptomyces lividans_ebrC Multidrug resistance efflux protein ebrCが全長でないプラスミドではethidium bromide sensitive。 ebrA,b,Cそれぞれの、様々な薬剤に対するMICを測定している。
- mdpH (Madu_00280, AY271660 45205-43877, -): putative monooxygenase. 3.3 modification reduction
  PMID 17918933: Characterization of the maduropeptin biosynthetic gene cluster from Actinomadura madurae ATCC 39144 supporting a unifying paradigm for enediyne biosynthesis. (J Am Chem Soc. , 2007) Curator's comment: Maduropeptin生合成遺伝子クラスターの報告 mdpH: Hydroxylase C-1027, Neocarzinostatin生合成遺伝子との相同性より、MdpHはhydroxylaseであるとしている。 Maduropeptin enediyne coreの形成に関与すると推定している。 Related Reference ACC B5M9L6 NITE Lasal_00200 PmId PMID 22506807: Sequential enzymatic epoxidation involved in polyether lasalocid biosynthesis. (J Am Chem Soc. , 2012) PMID 23796908: Biosynthetic machinery of ionophore polyether lasalocid: enzymatic construction of polyether skeleton. (Curr Opin Chem Biol. , 2013) Curator's comment: Blast id30% Streptomyces lasaliensis ATCC 35851_lsd18 Putative epoxidase GenBank,UniprotではATCC31180と登録されているが、clusterの報告論文[PMID:19129623]ではATCC35851であるとされている。 --- [PMID:22506807](2012) Lsd18がprelasalocidのbisepoxylasalocidへのsequential epoxydationに関与するようだ。 酵素学的エポキシ化反応の解析。 --- [PMID:23796908](2013) Lsd18,Lsd19について続報有り。abstract only. ACC B5M9L6 NITE Lasal2_00240 PmId PMID 19025863: Analysis of specific mutants in the lasalocid gene cluster: evidence for enzymatic catalysis of a disfavoured polyether ring closure. (Chembiochem. , 2008) Curator's comment: Blast id30% Streptomyces lasaliensis NRRL3382R(ATCC 31180)_lasC Putative epoxidase S. lasaliensis ATCC31180におけるLasalocid生合成gene clusterの報告。 lasC deletion mutant作製し機能推定している。 flavin-linked epoxidaseをコードしていると予測されているlasCを欠損すると、lasalocidとiso-lasa
- mdpC5 (Madu_00290, AY271660 46939-45557, -): non-ribosomal peptide synthetase condensation domain protein. (S)-3-(2-chloro-3-hydroxy-4-methoxyphenyl)-3-hydroxypropionic acid; 1.2 NRPS
  modules and substrates: C1
  domain order (lower case is inactive): C
  PMID 17918933: Characterization of the maduropeptin biosynthetic gene cluster from Actinomadura madurae ATCC 39144 supporting a unifying paradigm for enediyne biosynthesis. (J Am Chem Soc. , 2007) Curator's comment: Maduropeptin生合成遺伝子クラスターの報告 mdpC5: NRPS condensation enzyme mdpA6, mdpB3, mdpC5は、4つのbuilding blocksをmaduropeptin chromophoreへと最終的に共有結合させるのに関与するとしている。(S)-3-(2-chloro-3-hydroxy-4-methoxyphenyl)-3-hydroxypropionic acidがenediyne coreに共有結合するために、mdpC5が関与すると推測している。 Related Reference ACC Q8GMG2 NITE C1027_00310 PmId PMID 19246381: A free-standing condensation enzyme catalyzing ester bond formation in C-1027 biosynthesis. (Proc Natl Acad Sci U S A. , 2009) PMID 22519717: Specificity of the ester bond forming condensation enzyme SgcC5 in C-1027 biosynthesis. (Org Lett. , 2012) Curator's comment: Streptomyces globisporus C-domain type II peptide synthetase C-1027生合成遺伝子 [PMID:19246381] SgcC5の機能解析 C-1027にはfreestandingのC domain (SgcC5), A domain (SgcC1), PCP (SgcC2)が同定されている。これらがminimal NRPS extension moduleを構築しているとされる。 SgcC5はall modular NRPS C domainsで高く保存されるHHXXXDX14Y motifを保存していたが、SgcC5と既知のNRPS C domainsとの相同性は低い。 SgcC5の基質特異性、kinetics、立体特異性をを見ており、機能を同定した。 SgcC5はSgcC2-tethered (S)-3-chloro-5-hydroxy-beta-tyrosineとenediyne core mimic (R)-1-phenyl-1,2-ethanediol間のエステル結合形成を行うことを示した。 また、SgcC5は(S)-3-chloro-5-hydroxy-beta-tyrosyl-(S)-SgcC2と(R)-2-amino-1-phenyl-1-ethanol間のアミド結合の形成を行うことも示した。 SgcC5はesterとamide bond formationを両方行う初めてのC domainであることを示した。 [PMID:22519717] SgcC5の機能解析   ・SgcC5は
- mdpC3 (Madu_00300, AY271660 48513-46957, -): putative FADH2-dependent halogenase. two-component system (S)-3-(2-chloro-3-hydroxy-4-methoxyphenyl)-3-hydroxypropionic acid; 3.4 other modification
  PMID 17918933: Characterization of the maduropeptin biosynthetic gene cluster from Actinomadura madurae ATCC 39144 supporting a unifying paradigm for enediyne biosynthesis. (J Am Chem Soc. , 2007) Curator's comment: Maduropeptin生合成遺伝子クラスターの報告 GenBankではこのORFをmdpC halogenaseと登録しているが、論文中ではmdpC3 halogenaseとして記載している。登録間違えか。 mdpC3: Halogenase Eight genes (mdpC to mdpC8 excluding mdpC5)は、L-alpha-tyrosineからの(S)-3-(2-chloro-3-hydroxy-4-methoxyphenyl)-3-hydroxypropionic acid moietyの生合成に関与するとしている。 MdpC3はhalogenase(similar to SgcC3)だと推測している。 機能解析はされていない。 Related Reference ACC O87676 NITE Balhi_00140 PmId PMID 11880037: Glycopeptide biosynthesis in Amycolatopsis mediterranei DSM5908: function of a halogenase and a haloperoxidase/perhydrolase. (Chem Biol. , 2002) PMID 15342578: Biosynthesis of chloro-beta-hydroxytyrosine, a nonproteinogenic amino acid of the peptidic backbone of glycopeptide antibiotics. (J Bacteriol. , 2004) Curator's comment: BLAST id60% Amycolatopsis balhimycina_bhaA Halogenase --- [PMID: 11880037](2002) bhaAの8.5kb下流にあるORF(bhp)が明らかになった。BhaAとBhpはbalhimycin生合成でのClの取り込みを担う酵素として検討された。 in-frame欠損株を作成して解析。bhp欠損株ではbalhimycinを生産しなくなる。bhaA欠損株ではグリコシル化されているが塩素化されていないbalhimycinを生産した。 よってhalogenase BhaAのみがbalhimycinの塩素化に必要である。 --- [PMID: 15342578](2004) beta-hydroxytyrosine (beta-HT)形成に関与するoxyDのmutantを利用して、塩素化の起こるタイミングを調査している。 oxyD mutantに塩素化されていないbeta-HTを与えると、塩素化されたbalhimycinが合成された。tyrosine前駆体がBhaAの天然基質であるなら塩素化されたbalhimycinは得られないはずなので、遊離beta-HTより早期生合成段階での塩素化反応は除外される。 また、遊離beta-HTが塩
- mdpC4 (Madu_00310, AY271660 50251-48638, -): 4-methylideneimidazole-5-one(MIO)-dependent tyrosine aminomutase. (S)-3-(2-chloro-3-hydroxy-4-methoxyphenyl)-3-hydroxypropionic acid; 3.4 other modification
  PMID 17918933: Characterization of the maduropeptin biosynthetic gene cluster from Actinomadura madurae ATCC 39144 supporting a unifying paradigm for enediyne biosynthesis. (J Am Chem Soc. , 2007) Curator's comment: Maduropeptin生合成遺伝子クラスターの報告 mdpC4: Aminomutase Eight genes (mdpC to mdpC8 excluding mdpC5)は、L-alpha-tyrosineからの(S)-3-(2-chloro-3-hydroxy-4-methoxyphenyl)-3-hydroxypropionic acid moietyの生合成に関与するとしている。 mdpC4,mdpC1を大腸菌でcloning、S.lividansでsubcloningしている。それぞれ精製し、活性を測定している。mdpC4はSgcC4と同様に、(S)-beta-tyrosine:L-alpha-tyrosine=7:3で可逆反応を行うことを示した。mdpC4は全てのhypothetic alpha-amino acid(L-4-methoxyphenylalanine, L-3-chlorotyrosine, and L-3-hydroxytyrosine等)を基質として認識しなかった。 MdpC4はMIO-containing aminomutasesのfamilyで、外因的なcofactorを使うことなくL-alpha-tyrosineを(S)-beta-tyrosineへ触媒する酵素だと結論付けている。
- mdpC1 (Madu_00320, AY271660 53595-50248, -): non-ribosomal peptide synthetase. (S)-3-(2-chloro-3-hydroxy-4-methoxyphenyl)-3-hydroxypropionic acid; 1.2 NRPS
  modules and substrates: C1 L-alpha-tyrosine
  domain order (lower case is inactive): C - A - PCP
  PMID 17918933: Characterization of the maduropeptin biosynthetic gene cluster from Actinomadura madurae ATCC 39144 supporting a unifying paradigm for enediyne biosynthesis. (J Am Chem Soc. , 2007) Curator's comment: Maduropeptin生合成遺伝子クラスターの報告 mdpC1: NRPS adenylation enzyme Eight genes (mdpC to mdpC8 excluding mdpC5)は、L-alpha-tyrosineからの(S)-3-(2-chloro-3-hydroxy-4-methoxyphenyl)-3-hydroxypropionic acid moietyの生合成に関与するとしている。 free-standing peptidyl carrier protein(PCP)(MdpC2)への(S)-beta-tyrosineのloadingは、C-1027のSgcC1と相同性を示すMdpC1によって行われると推測している。 amino acid-dependent ATP-PPi exchange assayは、MdpC1がL-alpha-tyrosineを認識出来ず、MdpC1を(S)-beta-tyrosine とincubateした時に活性が確認された。MdpC1はSgcC1と同様に他のbeta-amino acid基質とも反応した。 MdpC1は(S)-beta-tyrosine-activating adenylation enzymeであると結論付けている。 InterProでヒットするN末端のC domainおよびC末端のPCP domainに関して本文中ふれていない。 Related Reference ACC Q8GMF9 NITE C1027_00340 PmId PMID 16104723: Biosynthesis of the beta-amino acid moiety of the enediyne antitumor antibiotic C-1027 featuring beta-amino acyl-S-carrier protein intermediates. (J Am Chem Soc. , 2005) PMID 16887797: Substrate specificity of the adenylation enzyme SgcC1 involved in the biosynthesis of the enediyne antitumor antibiotic C-1027. (J Biol Chem. , 2006) Curator's comment: Streptomyces globisporus A-domain type II peptide synthetase C-1027生合成遺伝子 PMID:16104723] C-1027のbeta-amino acid moiety生合成の報告 sgcC1とsgcC2は大腸菌で発現・精製、過剰発現させた アミノ酸依存性のATP-[32P]PPi exchange dataからsgcC1は(S)-beta-tyrosineに特異的なadenylation enzymeであることを示した。
- mdpC2 (Madu_00330, AY271660 53809-54096, +): non-ribosomal peptide synthetase peptidyl carrier protein. (S)-3-(2-chloro-3-hydroxy-4-methoxyphenyl)-3-hydroxypropionic acid; 1.2 NRPS
  modules and substrates: C1
  domain order (lower case is inactive): PCP
  PMID 17918933: Characterization of the maduropeptin biosynthetic gene cluster from Actinomadura madurae ATCC 39144 supporting a unifying paradigm for enediyne biosynthesis. (J Am Chem Soc. , 2007) Curator's comment: Maduropeptin生合成遺伝子クラスターの報告 mdpC2: NRPS peptidyl carrier protein Eight genes(mdpC to mdpC8 excluding mdpC5)は、L-alpha-tyrosineからの(S)-3-(2-chloro-3-hydroxy-4-methoxyphenyl)-3-hydroxypropionic acid moietyの生合成に関与するとしている。 L-alpha-tyrosineがmdpC4により触媒され(S)-beta-tyrosineになった後、活性化されfree-standing MdpC2 PCPが(S)-beta-tyrosineに付着すると推測。 Related Reference ACC Q8GMG1 NITE C1027_00320 PmId PMID 16104723: Biosynthesis of the beta-amino acid moiety of the enediyne antitumor antibiotic C-1027 featuring beta-amino acyl-S-carrier protein intermediates. (J Am Chem Soc. , 2005) Curator's comment: Streptomyces globisporus Type II PCP C-1027生合成遺伝子 SgcC2 sgcC1とsgcC2は大腸菌で発現・精製、過剰発現させた。 apo-sgcC2をCoA存在下でphosphopanteinyl transferaseと反応させた時のFT-MS値は、active site Serineがphosphopantheinylationされた時の計算値と一致した。また、holo-sgcC2にATP存在下で7(SgcC1反応産物)、3(tyrosineとSgcCの反応産物)とSgcC4のmixtureをそれぞれ反応させると、(S)-beta-tyrosinyl-S-SgcC2中間体のmassと一致したことを見ている。
- mdpC6 (Madu_00340, AY271660 54756-54160, -): putative O-methyltransferase. (S)-3-(2-chloro-3-hydroxy-4-methoxyphenyl)-3-hydroxypropionic acid; 3.2 modification methylation; EC 2.1.1.-
  PMID 17918933: Characterization of the maduropeptin biosynthetic gene cluster from Actinomadura madurae ATCC 39144 supporting a unifying paradigm for enediyne biosynthesis. (J Am Chem Soc. , 2007) Curator's comment: Maduropeptin生合成遺伝子クラスターの報告 mdpC6: O-Methyltransferase Eight genes (mdpC to mdpC8 excluding mdpC5)は、L-alpha-tyrosineからの(S)-3-(2-chloro-3-hydroxy-4-methoxyphenyl)-3-hydroxypropionic acid moietyの生合成に関与するとしている。 相同性から機能推定している。 Related Reference ACC Q8KUG5 NITE Ansam_00190 PmId PMID 11996558: Functional expression of genes involved in the biosynthesis of the novel polyketide chain extension unit, methoxymalonyl-acyl carrier protein, and engineered biosynthesis of 2-desmethyl-2-methoxy-6-deoxyerythronolide B. (J Am Chem Soc. , 2002) Curator's comment: Actinosynnema pretiosum subsp. auranticum_asm17 O-methyltransferase S. lividansで、AT domainsのひとつがmethoxymalonateに特異的なATで置換されているerythromycin PKSのカセットとasm13-17を同時発現すると、予測された位置にmethoxymalonateが取り込まれた6-deoxyerythronolide Bの派生体が産生された。よって、asm13-17はmethoxymalonyl-ACP生合成に十分である。 また、methyltransferaseをコードするasm17を削除すると、そのhydroxy類似体ではなく6-deoxyerythronolide Bが得られたので、伸長unitのmethylationはその取り込みのために必要である。 ACC P28034 PmId PMID 1894629: Molecular cloning, induction and taxonomic distribution of caffeoyl-CoA 3-O-methyltransferase, an enzyme involved in disease resistance. (J Biol Chem. , 1991) PMID 9037150: Structure of the parsley caffeoyl-CoA O-methyltransferase gene, harbouring a novel elicitor responsive cis-acting element. (Plant Mol Biol. 
- mdpE11 (Madu_00350, AY271660 55667-54864, -): hypothetical protein. 5.4 hypothetical protein
  PMID 17918933: Characterization of the maduropeptin biosynthetic gene cluster from Actinomadura madurae ATCC 39144 supporting a unifying paradigm for enediyne biosynthesis. (J Am Chem Soc. , 2007) Curator's comment: Maduropeptin生合成遺伝子クラスターの報告 mdpE11: Unknown 12のORFs(MdpE through MdpE11)はenediyne core生合成に関与すると言っている。 機能解析はされていない。
- mdpM (Madu_00360, AY271660 56839-55742, -): hypothetical protein. 5.4 hypothetical protein
  PMID 17918933: Characterization of the maduropeptin biosynthetic gene cluster from Actinomadura madurae ATCC 39144 supporting a unifying paradigm for enediyne biosynthesis. (J Am Chem Soc. , 2007) Curator's comment: Maduropeptin生合成遺伝子クラスターの報告 mdpM: Unknown C-1027, Neocarzinostatin生合成遺伝子との相同性より、MdpMはunknown proteinであり、Maduropeptin enediyne coreの形成に関与すると推定している。機能解析はされていない。
- mdpE9 (Madu_00370, AY271660 58511-56853, -): putative oxidoreductase. 5.1 general function
  PMID 17918933: Characterization of the maduropeptin biosynthetic gene cluster from Actinomadura madurae ATCC 39144 supporting a unifying paradigm for enediyne biosynthesis. (J Am Chem Soc. , 2007) Curator's comment: Maduropeptin生合成遺伝子クラスターの報告 mdpE9: Oxidoreductase 12ORFs(MdpE through MdpE11)がenediyne coreの生合成に関与するとしている。 機能解析はされていない。 Related Reference ACC P12676 PmId PMID 2914858: Nucleotide sequence of the gene for cholesterol oxidase from a Streptomyces sp. (J Bacteriol. , 1989) PMID 10194345: Crystal structure determination of cholesterol oxidase from Streptomyces and structural characterization of key active site mutants. (Biochemistry. , 1999) Curator's comment: Streptomyces sp._choA Cholesterol oxidase EC 1.1.3.6/5.3.3.1 [23%id, 2e-15] [PMID:2914858] choA geneのシーケンス解析。 secreted cholesterol oxidaseであると推定された。 [PMID:10194345] choAの結晶構造解析 活性中心が同定されている。 Family/Domain FD IPR000172, IPR007867 Curator's comment: [IPR000172] Glucose-methanol-choline oxidoreductase, N-terminal (Domain) [IPR007867] Glucose-methanol-choline oxidoreductase, C-terminal (Domain)